Organism: Homo sapiens
Source: Almen2009, functional category of intercellular communication
Parent category: receptor

Members (21):
CD27, CD40, EDA2R, LTBR, NGFR, RELT, TNFRSF10A, TNFRSF10B, TNFRSF10D, TNFRSF11A, TNFRSF13B, TNFRSF13C, TNFRSF14, TNFRSF17, TNFRSF19, TNFRSF1B, TNFRSF21, TNFRSF25, TNFRSF4, TNFRSF8, TNFRSF9

Category: tumor necrosis factor